L-tryptophan biosynthesis in Vibrio atlanticus (strain LGP32) (Vibrio splendidus (strain Mel32))

Class: Amino-acid biosynthesis

Sub-pathway: L-tryptophan from chorismate
Step 5 of 5: Tryptophan synthase alpha chain, gene trpA (VS_1971), UniProt B7VGU8, EC 4.2.1.20
  (1S,2R)-1-C-(indol-3-yl)glycerol 3-phosphate + L-serine = D-glyceraldehyde 3-phosphate + L-tryptophan + H2O [RHEA:10532]
  Function: The alpha subunit is responsible for the aldol cleavage of indoleglycerol phosphate to indole and glyceraldehyde 3-phosphate.
  Evidence for the pathway: by sequence model
Step 5 of 5: Tryptophan synthase beta chain, gene trpB (VS_1970), UniProt B7VGU7, EC 4.2.1.20
  (1S,2R)-1-C-(indol-3-yl)glycerol 3-phosphate + L-serine = D-glyceraldehyde 3-phosphate + L-tryptophan + H2O [RHEA:10532]
  Cofactors: pyridoxal 5'-phosphate
  Function: The beta subunit is responsible for the synthesis of L-tryptophan from indole and L-serine.
  Evidence for the pathway: by sequence model
